Phorbol 12,13-Dibutyrate
Oryctolagus cuniculus, Comparative Toxicogenomics Database, MeSH D015240

Effects on cell and tissue processes:
- Phorbol 12,13-Dibutyrate promotes the reaction [Fluorouracil results in increased vasoconstriction], in Aorta (PMID 8391384)
